MNXR159890: O-antigen group O:28ac polymerase yielding a very long O antigen chain length (100 repeat units)

Reaction: Periplasmic O antigen group O:28ac polysaccharide with a very long chain length (100 repeat units) (MNXM1092312) + 99 undecaprenyl diphosphate (MNXM1364680) = 100 Cytoplasmic O antigen group O:28ac repeat unit on undecaprenyl diphosphate carrier (MNXM1094397)
Not balanced or not checked.
Compounds:
- Periplasmic O antigen group O:28ac polysaccharide with a very long chain length (100 repeat units) (MNXM1092312; biggM:OA28ac_VL)
- undecaprenyl diphosphate (MNXM1364680; chebi:53042), C55H92O7P2, charge 0, SMILES CC(C)=CCCC(C)=CCCC(C)=CCCC(C)=CCCC(C)=CCCC(C)=CCCC(C)=CCCC(C)=CCCC(C)=CCCC(C)=CCCC(C)=CCOP(=O)(O)OP(=O)(O)O
- Cytoplasmic O antigen group O:28ac repeat unit on undecaprenyl diphosphate carrier (MNXM1094397; biggM:udcpdpgalnac_b1_4_glc_b1_3_gal3_a1_4_rmn_a1_3_qui3nac)

The same reaction in each source database:
- BiGG OA28acPVL (O-antigen group O:28ac polymerase yielding a very long O antigen chain length (100 repeat units)): 99 Undecaprenyl diphosphate + Periplasmic O antigen group O:28ac polysaccharide with a very long chain length (100 repeat units) = 100 Cytoplasmic O antigen group O:28ac repeat unit on undecaprenyl diphosphate carrier
